Organism: Homo sapiens
Source: DisGeNet, disease

Members (3):
- CIITA, RFX5, RFXANK

Category: Bare Lymphocyte Syndrome, Type II, Complementation Group C